H2S- and NO-releasing gasotransmitter platform: A crosstalk signaling pathway in the treatment of acute kidney injury
H2S- and NO-releasing gasotransmitter platform: A crosstalk signaling pathway in the treatment of acute kidney injury. Joana Claudio Pieretti, et al. Pharmacol Res. 2020 Nov;161:105121-105121. PMC7426260, F4

Schematic representation of the biosynthesis of NO, mediated by nitric oxide synthase isoforms: neuronal, inducible and endothelial (nNOS, iNOS, eNOS, respectively) and the biosynthesis of H2S, mediated by cystathionine β-synthase, cystathionine γ-lyase and 3-mercaptopyruvate sulfotransferase (CBS, CSE, 3-MST, respectively). Further, the products resultant from the interaction between the two signaling molecules are shown.
